# Cysteine and methionine metabolism

Organism: Saccharomyces cerevisiae S288C
Source: YMDB

## Proteins
Enolase-phosphatase E1 (UTR4, YEL038W, P32626); Methylthioribulose-1-phosphate dehydratase (MDE1, YJR024C, P47095); Aspartate-semialdehyde dehydrogenase (HOM2, YDR158W, P13663); Free methionine-R-sulfoxide reductase (YKL069W, P36088); Methylthioribose-1-phosphate isomerase (MRI1, YPR118W, Q06489); Homoserine O-acetyltransferase (MET2, YNL277W, P08465); Putative cysteine synthase (MCY1, YGR012W, P53206); Putative cystathionine gamma-synthase YML082W (YML082W, Q04533); Protein MET17 (MET17, YLR303W, P06106); Cystathionine gamma-lyase (CYS3, YAL012W, P31373); Putative cystathionine gamma-synthase YLL058W (HSU1, YLL058W, Q12198); Cystathionine gamma-synthase (STR2, YJR130C, P47164); Adenosylhomocysteinase (SAH1, YER043C, P39954); 5-methyltetrahydropteroyltriglutamate--homocysteine methyltransferase (MET6, YER091C, P05694); L-serine dehydratase (SDL1, YIL167W, P0CF21); Cystathionine beta-lyase (STR3, YGL184C, P53101); Putative cystathionine beta-lyase (IRC7, YFR055W, P43623); S-adenosylmethionine synthase 1 (SAM1, YLR180W, P10659); Aspartokinase (HOM3, YER052C, P10869); Cystathionine beta-synthase (CYS4, YGR155W, P32582); Aromatic amino acid aminotransferase 2 (ARO9, YHR137W, P38840); Aromatic amino acid aminotransferase 1 (ARO8, YGL202W, P53090); Spermine synthase (SPE4, YLR146C, Q12455); Spermidine synthase (SPE3, YPR069C, Q12074); S-adenosylmethionine decarboxylase proenzyme (SPE2, YOL052C, P21182); Aspartate aminotransferase, mitochondrial (AAT1, YKL106W, Q01802); Aspartate aminotransferase, cytoplasmic (AAT2, YLR027C, P23542); Homocysteine S-methyltransferase 1 (MHT1, YLL062C, Q12525); Homocysteine S-methyltransferase 2 (SAM4, YPL273W, Q08985); Homoserine dehydrogenase (HOM6, YJR139C, P31116); S-adenosylmethionine synthase 2 (SAM2, YDR502C, P19358)

## Metabolites
Sulfate; 5-(methylsulfanyl)-2,3-dioxopentyl phosphate; L-aspartic 4-semialdehyde; 5-Methylthioribose 1-phosphate; L-Cysteine; Methanethiol; 2-Ketobutyric acid; DL-O-Phosphoserine; L-Homoserine; L-Serine; 4-Phospho-L-aspartic acid; Sulfite; 5-Methylthioribulose 1-phosphate; S-Adenosylmethioninamine; L-Alanine; O-Acetyl-L-homoserine; Glutathione; Pyruvic acid; 5'-Methylthioadenosine; 1,2-Dihydroxy-3-keto-5-methylthiopentene; S-Adenosylhomocysteine; L-Cystathionine; S-Adenosylmethionine; Thiosulfate; L-Methionine; 4-Methylthio-2-oxobutanoate; S-Adenosyl-L-methionine; L-Homocysteine; O-acetyl-L-serine; Hydrogen sulfide; L-cysteinylglycine; O-Phospho-L-serine; Cystine; L-Cystine; L-Aspartic acid; D-Cysteine; O-Succinyl-L-homoserine; S-Methyl-5-thio-alpha-D-ribose 1-phosphate; (5-Deoxy-5-adenosyl)(3-aminopropyl)methylsulfonium; 2-oxobutanoate; L-aspartate 4-semialdehyde; pyruvate; 4-phospho-L-aspartate; Ethoxy ethene

## Reactions of these enzymes among the pathway's metabolites
1. 5-Methylthioribose 1-phosphate => 5-Methylthioribulose 1-phosphate; enzyme: Methylthioribose-1-phosphate isomerase (MRI1)
2. 5-Methylthioribulose 1-phosphate => 5-(methylsulfanyl)-2,3-dioxopentyl phosphate + water; enzyme: Methylthioribulose-1-phosphate dehydratase (MDE1)
3. Adenosine triphosphate + L-Aspartic acid => ADP + 4-Phospho-L-aspartic acid; enzyme: Aspartokinase (HOM3)
4. L-Homocysteine + L-Serine => L-Cystathionine + water; enzyme: Cystathionine beta-synthase (CYS4)
5. hydron + S-Adenosylmethionine => S-Adenosylmethioninamine + Carbon dioxide; enzyme: S-adenosylmethionine decarboxylase proenzyme (SPE2)
6. L-Homocysteine + S-Adenosylmethionine => L-Methionine + S-Adenosylhomocysteine + hydron; enzyme: Homocysteine S-methyltransferase 1 (MHT1), Homocysteine S-methyltransferase 2 (SAM4)
7. L-Methionine + Adenosine triphosphate + water => Pyrophosphate + phosphate + S-Adenosylmethionine; enzyme: S-adenosylmethionine synthase 2 (SAM2)
8. L-Methionine + Adenosine triphosphate + water => phosphate + Pyrophosphate + S-Adenosyl-L-methionine; enzyme: S-adenosylmethionine synthase 2 (SAM2)
9. S-Adenosyl-L-methionine + hydron => S-Adenosylmethioninamine + Carbon dioxide; enzyme: S-adenosylmethionine decarboxylase proenzyme (SPE2)